Reaction: S-adenosyl-L-homocysteine + tRNA containing N1-methylguanine = S-adenosyl-L-methionine + tRNA guanine
Not balanced or not checked.
Compounds:
- S-adenosyl-L-homocysteine (MNXM1102167; chebi:57856), C14H20N6O5S, charge 0, SMILES NC1=NC=NC2=C1N=CN2[C@@H]1O[C@H](CSCC[C@H]([NH3+])C(=O)[O-])[C@@H](O)[C@H]1O
- tRNA containing N1-methylguanine (MNXM6426; keggC:C04157), C21H32N5O20P3*2, charge 0, SMILES [*][C@@H]1O[C@H](COP(=O)(O)O[C@H]2[C@@H](O)[C@H](N3C=NC4=C3N=C(N)N(C)C4=O)O[C@@H]2COP(=O)(O)O[C@H]2[C@@H](O)[C@H]([*])O[C@@H]2COP(=O)(O)O)[C@@H](O)[C@H]1O
- S-adenosyl-L-methionine (MNXM1363767; chebi:59789), C15H23N6O5S, charge 1, SMILES C[S+](CC[C@H]([NH3+])C(=O)[O-])C[C@H]1O[C@@H](N2C=NC3=C2N=CN=C3N)[C@H](O)[C@@H]1O
- tRNA guanine (MNXM735038; seedM:cpd11985)

The same reaction in each source database:
- ModelSEED: S-Adenosyl-L-methionine + tRNA guanine = S-Adenosyl-homocysteine + H+ + tRNA containing N1-methylguanine

Names: S-Adenosyl-L-methionine:tRNA guanine N1-methyltransferase; R00597; S-Adenosyl-L-methionine:tRNA (guanine-N1-)-methyltransferase; S-adenosyl-L-methionine:tRNA guanine N1-methyltransferase

Source identifiers: ModelSEED rxn11548
MetaNetX MNXR146982
